A KEGG ortholog group

[Pathways]
Viral replication (map03240)
Virion - Flavivirus and Alphavirus (map03264)

Name of this ortholog: Flavivirus non-structural protein 2A
KEGG ortholog K25331
Symbol: NS2A
